SOX6 (Homo sapiens): relations recorded in Comparative Toxicogenomics Database
This database curates links between chemicals and genes. Its gene-to-gene pairs are inferred by rule, often only because both genes are linked to the same chemical, so the cited papers may not show a direct effect.

SOX6 has its expression controlled by NOG [PMID 27188386]; TGFB1 [PMID 30165855].
SOX6 is affected by 17beta-estradiol [PMID 30165855]; 4,4'-sulfonyldiphenol [PMID 31601247]; FR900359 [PMID 37730182]; Glucose [PMID 36073553]; all-trans-retinoic acid [PMID 21934132]; aristolochic acid A [PMID 33212167]; belinostat [PMID 27188386]; benzo[a]pyrene [PMID 27901495]; bisphenol A [PMID 28938450, 29097150, 29275510, 31601247, 32156529, 32622090 and 1 more]; cisplatin [PMID 27392435]; cobalt dichloride [PMID 20105288]; coumarin [PMID 35688186]; cyclosporin A [PMID 19770486, 25562108, 27989131]; dorsomorphin [PMID 27188386]; doxorubicin [PMID 29803840]; entinostat [PMID 26272509, 27188386]; fulvestrant [PMID 31601247]; lead(0) [PMID 28903495]; mercury dibromide [PMID 26272509, 27188386]; methylmercury chloride [PMID 23179753, 26272509, 27188386, 28001369]; nickel atom [PMID 24768652, 25583101]; p-chloromercuribenzoic acid [PMID 26272509, 27188386]; paracetamol [PMID 29067470]; phenylmercury acetate [PMID 26272509, 27188386]; silver molecular entity [PMID 29703973].
SOX6 is affected by sodium arsenite [PMID 29361514, 34032870]; triclosan [PMID 30510588]; tris(2-butoxyethyl) phosphate [PMID 29024780]; valproic acid [PMID 23042728, 24383497, 25192806, 25979313, 28001369, 29154799]; vorinostat [PMID 26272509, 27188386].